Two Chromogranin A-Derived Peptides Induce Calcium Entry in Human Neutrophils by Calmodulin-Regulated Calcium Independent Phospholipase A2
Two Chromogranin A-Derived Peptides Induce Calcium Entry in Human Neutrophils by Calmodulin-Regulated Calcium Independent Phospholipase A2 . Dan Zhang, et al. PLoS One. 2009;4(2):e4501. PMC2639705, F9

Stress and infection lead to two different pathways for stimulation of PMN secretion, by release of CgA and CgA-derived peptides from the adrenal medulla, as indicated by 1a–6a (black), and by PVL leucocidin stimulation by S. aureus infections, as indicated by 1b–3b (grey), respectively. Abbreviated symbols: P (CHR, CAT), P' (CAT), CPP (Cell Penetrating Peptide), CaM (calmodulin), iPLA2 (calcium independent phospholipase A2) LysoPL (lysophospholipids); GC (Golgi complex); PVL (Panton-Valentine leucocidin), R (receptor). The stress-stimulated pathway leads to penetration of P into the cytoplasm (2a), resulting in removal of inhibitory CaM, activation of iPLA2 to produce LysoPL (3a) and activation of Ca2+ influx through SOC (4a), converging on activated docking of secretory granules (5a) and subsequent release of proteins of relevance for innate immunity (6a). The negative feedback induced by P' on nicotinic cholinergic receptor of chromaffin cell is also indicated (7a). The infective route leads to activation of the putative PVL receptor coupled to opening of Ca2+-channels and a rise in intracellular Ca2+ (3b) that converges on docking of secretory granules and subsequent secretion of proteins of relevance for innate immunity (6a). Transcription of CgA in response to stress and infection is also indicated. Insert.The alignment of the two P sequences (CHR and CAT) with that of Penetratin (Cell penetrating peptide, CPP).

Text mining of the figure suggests these Homo sapiens genes: CPP, GC, CGA, CAT
